Organism: Vibrio atlanticus (strain LGP32) (Vibrio splendidus (strain Mel32))

Member: D-alanine--D-alanine ligase, gene ddl (VS_II0746), UniProt B7VRZ7, EC 6.3.2.4
  2 D-alanine + ATP = D-alanyl-D-alanine + ADP + phosphate + H(+) [RHEA:11224]
  Cofactors: Mg(2+), Mn(2+)
  Location: Cytoplasm
  Evidence for the pathway: by sequence model
Member: Phospho-N-acetylmuramoyl-pentapeptide-transferase, gene mraY (VS_0447), UniProt B7VJ00, EC 2.7.8.13
  UDP-N-acetyl-alpha-D-muramoyl-L-alanyl-gamma-D-glutamyl-meso-2,6-diaminopimeloyl-D-alanyl-D-alanine + di-trans,octa-cis-undecaprenyl phosphate = di-trans,octa-cis-undecaprenyl diphospho-N-acetyl-alpha-D-muramoyl-L-alanyl-D-glutamyl-meso-2,6-diaminopimeloyl-D-alanyl-D-alanine + UMP [RHEA:28386]
  Cofactors: Mg(2+)
  Location: Cell inner membrane; Multi-pass membrane protein
  Function: Catalyzes the initial step of the lipid cycle reactions in the biosynthesis of the cell wall peptidoglycan: transfers peptidoglycan precursor phospho-MurNAc-pentapeptide from UDP-MurNAc-pentapeptide onto the lipid carrier undecaprenyl phosphate, yielding undecaprenyl-pyrophosphoryl-MurNAc-pentapeptide, known as lipid I.
  Evidence for the pathway: by sequence model
Member: UDP-N-acetylglucosamine 1-carboxyvinyltransferase, gene murA (VS_2744), UniProt B7VKU1, EC 2.5.1.7
  phosphoenolpyruvate + UDP-N-acetyl-alpha-D-glucosamine = UDP-N-acetyl-3-O-(1-carboxyvinyl)-alpha-D-glucosamine + phosphate [RHEA:18681]
  Location: Cytoplasm
  Evidence for the pathway: by sequence model
Member: UDP-N-acetylmuramate--L-alanine ligase, gene murC (VS_0451), UniProt B7VJ04, EC 6.3.2.8
  UDP-N-acetyl-alpha-D-muramate + L-alanine + ATP = UDP-N-acetyl-alpha-D-muramoyl-L-alanine + ADP + phosphate + H(+) [RHEA:23372]
  Location: Cytoplasm
  Function: Cell wall formation.
  Evidence for the pathway: by sequence model
Member: UDP-N-acetylmuramoylalanine--D-glutamate ligase, gene murD (VS_0448), UniProt B7VJ01, EC 6.3.2.9
  UDP-N-acetyl-alpha-D-muramoyl-L-alanine + D-glutamate + ATP = UDP-N-acetyl-alpha-D-muramoyl-L-alanyl-D-glutamate + ADP + phosphate + H(+) [RHEA:16429]
  Location: Cytoplasm
  Function: Cell wall formation. Catalyzes the addition of glutamate to the nucleotide precursor UDP-N-acetylmuramoyl-L-alanine (UMA).
  Evidence for the pathway: by sequence model
Member: UDP-N-acetylglucosamine--N-acetylmuramyl-(pentapeptide) pyrophosphoryl-undecaprenol N-acetylglucosamine transferase, gene murG (VS_0450), UniProt B7VJ03, EC 2.4.1.227
  di-trans,octa-cis-undecaprenyl diphospho-N-acetyl-alpha-D-muramoyl-L-alanyl-D-glutamyl-meso-2,6-diaminopimeloyl-D-alanyl-D-alanine + UDP-N-acetyl-alpha-D-glucosamine = di-trans,octa-cis-undecaprenyl diphospho-[N-acetyl-alpha-D-glucosaminyl-(1->4)]-N-acetyl-alpha-D-muramoyl-L-alanyl-D-glutamyl-meso-2,6-diaminopimeloyl-D-alanyl-D-alanine + UDP + H(+) [RHEA:31227]
  Location: Cell inner membrane; Peripheral membrane protein; Cytoplasmic side
  Function: Cell wall formation. Catalyzes the transfer of a GlcNAc subunit on undecaprenyl-pyrophosphoryl-MurNAc-pentapeptide (lipid intermediate I) to form undecaprenyl-pyrophosphoryl-MurNAc-(pentapeptide)GlcNAc (lipid intermediate II).
  Evidence for the pathway: by sequence model

Pathway: peptidoglycan biosynthesis (cell wall biogenesis) in Vibrio atlanticus (strain LGP32) (Vibrio splendidus (strain Mel32)).
